Relations of Homo sapiens DHCR7 in Comparative Toxicogenomics Database, through Pathway Commons
Gene-to-gene relations here were derived automatically, often by joining two papers through a shared chemical. They need not mean that one gene acts on the other.

DHCR7 catalyses a step that precedes the step catalysed by ABCA1 [PMID 15896653, 16446309, 20372816]; ABCG1 [PMID 15896653, 16446309, 20372816]; APOA1 [PMID 12531903, 15896653, 16446309, 20056921]; CES1 [PMID 8049197, 11015575, 12773168, 16446309]; CYP11A1 [PMID 10888668, 11226075, 16054388, 16199348, 16446309, 19900470]; CYP27A1 [PMID 8078928, 8443234, 8496670, 9215552, 9660774, 11408283 and 10 more]; CYP3A4 [PMID 16446309]; CYP46A1 [PMID 9465114, 10377398, 11969205, 14404284, 14640697, 15670717 and 3 more]; CYP7A1 [PMID 1175606, 2384150, 7925343, 9465114, 9634533, 9653161 and 11 more]; FGFR4 [PMID 15750181, 16446309]; LCAT [PMID 4847537, 16446309]; NPC1 [PMID 15896653, 16174794, 16446309]; TMEM97 [PMID 16446309, 18070364].
DHCR7 changes the state of CASP3 [PMID 15896653, 16446309, 28275691, 35385781]; CLEC4E [PMID 15896653, 16446309, 26296894]; NR1I3 [PMID 15896653, 16051528, 16446309]; PPARA [PMID 11779144, 15896653, 16446309]; PTK2 [PMID 15896653, 16446309, 35385781]; RXRA [PMID 11779144, 15896653, 16446309]; SREBF1 [PMID 9465114, 14404284, 15896653, 16446309, 26114596, 27324795]; SREBF2 [PMID 9465114, 14404284, 15896653, 16446309, 26114596, 27324795]; VDR [PMID 15896653, 16051528, 16446309].
DHCR7 controls consumption of cholesta-5,7-dien-3beta-ol [PMID 9465114, 9634533, 9653161, 9683613, 14404284, 15670717 and 2 more]; desmosterol [PMID 11111101, 16446309].
DHCR7 controls production of cholesta-5,7-dien-3beta-ol [PMID 16446309]; cholesterol [PMID 9465114, 9634533, 9653161, 9683613, 14404284, 15670717 and 3 more].
DHCR7 has its expression controlled by PPARA [PMID 19710929].
DHCR7 is affected by (+)-catechin [PMID 24763279]; (-)-epigallocatechin 3-gallate [PMID 32512070]; 1-naphthyl isothiocyanate [PMID 27344345]; 17alpha-ethynylestradiol [PMID 27344345]; 17beta-estradiol [PMID 19167446, 31614463]; 2,2',4,4'-Tetrabromodiphenyl ether [PMID 31173147]; 22-Hydroxycholesterol [PMID 19426978]; 4,4'-sulfonyldiphenol [PMID 27685785, 34850234]; 8-Br-cAMP [PMID 22079614]; Arsenic [PMID 25304211]; Bisphenol B [PMID 34186270]; Copper [PMID 20971185]; Delta(9)-tetrahydrocannabinol [PMID 18454173]; FR900359 [PMID 37730182]; Ganoderic acid A [PMID 29852127]; N(alpha)-methyl-L-tryptophan [PMID 31054353]; N-nitrosodimethylamine [PMID 17547211]; Resveratrol [PMID 19167446]; Selenium [PMID 19244175]; Yessotoxin [PMID 30679557]; acrylamide [PMID 32763439]; aflatoxin B1 [PMID 19770486, 20106945, 27153756]; all-trans-retinoic acid [PMID 23724009, 33167477]; arachidonic acid [PMID 16704987]; aristolochic acid A [PMID 33212167].
DHCR7 is affected by avobenzone [PMID 31016361]; azaspiracid [PMID 28939011]; benzo[a]pyrene [PMID 20106945, 21632981, 32234424]; bisphenol A [PMID 20189630, 25270620, 29275510, 30248606, 31771501, 34186270 and 1 more]; bisphenol F [PMID 34186270]; calcitriol [PMID 26485663]; cisplatin [PMID 20705681, 24280081, 27392435, 27594783]; clozapine [PMID 17052361]; cobalt dichloride [PMID 19320972, 24612858]; copper(II) chloride [PMID 34921933]; copper(II) sulfate [PMID 19549813]; coumestrol [PMID 19167446]; cyclosporin A [PMID 20106945, 21632981, 25562108, 27344345, 27989131]; epoxiconazole [PMID 34182286]; ethyl methanesulfonate [PMID 23649840]; fluoxetine [PMID 37386098]; formaldehyde [PMID 23649840]; hydrogen peroxide [PMID 18032389]; hydroxychloroquine [PMID 28975700]; isoquercitrin [PMID 18032389]; isotretinoin [PMID 20436886]; ivermectin [PMID 32959892]; ketoconazole [PMID 28263823, 36621641, 36653537]; leflunomide [PMID 28988120]; linalool [PMID 24752549].
DHCR7 is affected by methyl methanesulfonate [PMID 23649840]; methylarsonous acid [PMID 24625837]; motexafin gadolinium [PMID 16357179]; nickel atom [PMID 24768652]; obeticholic acid [PMID 27939613]; ochratoxin A [PMID 19287073]; paclitaxel [PMID 20705681]; paracetamol [PMID 22230336, 29067470, 32479839]; perfluorononanoic acid [PMID 32588087]; perfluorooctane-1-sulfonic acid [PMID 19162173, 36864359]; perfluorooctanoic acid [PMID 23427857, 25868421]; phenethyl isothiocyanate [PMID 26678675]; phenylpropanolamine [PMID 27756839]; pirinixic acid [PMID 19710929]; potassium dichromate [PMID 23718831]; progesterone [PMID 18070364, 23012394]; quercetin [PMID 21632981]; rotenone [PMID 29955902]; simvastatin [PMID 15896653, 28975700]; sodium arsenite [PMID 25524072]; sulindac sulfide [PMID 16184548]; sunitinib [PMID 31533062]; temozolomide [PMID 31758290]; thapsigargin [PMID 22378314]; thimerosal [PMID 27188386].
DHCR7 is affected by torkinib [PMID 30679557]; triacsin C [PMID 16704987]; tunicamycin [PMID 22378314]; valproic acid [PMID 17292431, 23179753, 25979313, 27188386]; vorinostat [PMID 27188386]; zinc acetate [PMID 16357179]; zoledronic acid [PMID 24714768].